Protein-protein interaction networks of lipid metabolism related pathway enriched genes
Transcriptome Analysis of Three Sheep Intestinal Regions reveals Key Pathways and Hub Regulatory Genes of Large Intestinal Lipid Metabolism. Tianle Chao, et al. Sci Rep. 2017;7:5345. PMC5509726, F6

Protein-protein interaction networks of lipid metabolism related pathway enriched genes. The node size was decided on the basis of the interaction degree value of each gene. Triangle node: FPKM < 10 in either the cecum or colon; Circular node: 10 ≤ FPKM < 500 in the tissue with the highest expression; Square node: FPKM ≥ 500 in at least one intestinal tissue. Red: Higher expressed in colon; Blue: Higher expressed in cecum; Green: Multiple transcript expression patterns are not consistent.

Possible Homo sapiens genes, matched automatically to the figure's text: CD36, MTTP, GPD1L, GPAM, ABCA1, DGKA, PLA2G4F, PLD3, PLA2G2A, DGKE, ALOX15, PLA2G10, PLA2G12B, PLA2G2D
